Pseudomonas aeruginosa injection (PAI) make the naïve T cell mature through both CD80/86 and MHC-II signal pathway in dendritic cells (DC)
Pseudomonas aeruginosa injection decreases drainage in lateral neck dissection for metastatic thyroid cancer. Yu Ma, et al. Gland Surg. 2020 Oct;9(5):1543-1550. PMC7667085, F1

Pseudomonas aeruginosa injection (PAI) make the naïve T cell mature through both CD80/86 and MHC-II signal pathway in dendritic cells (DC). IL-12 released from DC activate innate immunity to remove pathogenic microorganisms while activate T cell to inhibit tumor cell proliferation.

Automatic matches of the figure's words to Homo sapiens gene names (unchecked): CD28, CD80, CD86
